a ganglioside GQ1c + CMP-N-acetyl-beta-neuraminate = a ganglioside GP1c alpha + CMP + H(+)
Rhea reaction RHEA:80035

Participants:
- a ganglioside GQ1c [α-Neu5Ac-(2→3)-β-Gal-(1→3)-β-GalNAc-(1→4)-[α-Neu5Ac-(2→8)-α-Neu5Ac-(2→8)-α-Neu5Ac-(2→3)]-β-Gal-(1→4)-β-Glc-Cer(4−)]: CHEBI:90513; formula C74H114N6O55R2, charge -4; SMILES *C(=O)N[C@@H](CO[C@@H]1O[C@H](CO)[C@@H](O[C@@H]2O[C@H](CO)[C@H](O[C@@H]3O[C@H](CO)[C@H](O)[C@H](O[C@@H]4O[C@H](CO)[C@H](O)[C@H](O[C@]5(C(=O)[O-])C[C@H](O)[C@@H](NC(C)=O)[C@H]([C@H](O)[C@H](O)CO)O5)[C@H]4O)[C@H]3NC(C)=O)[C@H](O[C@]3(C(=O)[O-])C[C@H](O)[C@@H](NC(C)=O)[C@H]([C@H](O)[C@@H](CO)O[C@]4(C(=O)[O-])C[C@H](O)[C@@H](NC(C)=O)[C@H]([C@H](O)[C@@H](CO)O[C@]5(C(=O)[O-])C[C@H](O)[C@@H](NC(C)=O)[C@H]([C@H](O)[C@H](O)CO)O5)O4)O3)[C@H]2O)[C@H](O)[C@H]1O)[C@@H](*)O
- CMP-N-acetyl-beta-neuraminate [CMP-N-acetyl-β-neuraminate(2−)]: CHEBI:57812; formula C20H29N4O16P, charge -2; SMILES CC(=O)N[C@H]1[C@H]([C@H](O)[C@H](O)CO)O[C@](OP(=O)([O-])OC[C@H]2O[C@@H](n3ccc(N)nc3=O)[C@H](O)[C@@H]2O)(C(=O)[O-])C[C@@H]1O
- a ganglioside GP1c alpha [N-acetyl-α-neuraminosyl-(2→3)-β-D-galactosyl-(1→3)-[N-acetyl-α-neuraminosyl-(2→6)]-N-acetyl-β-D-galactosaminyl-(1→4)-[N-acetyl-α-neuraminosyl-(2→8)-N-acetyl-α-neuraminosyl-(2→8)-N-acetyl-α-neuraminosyl-(2→3)]-β-D-galactosyl-(1→4)-β-D-glucosyl-(1↔1')-ceramide(5−)]: CHEBI:141697; formula C85H130N7O63R2, charge -5; SMILES [1*][C@@H](O)[C@H](CO[C@@H]1O[C@H](CO)[C@@H](O[C@@H]2O[C@H](CO)[C@H](O[C@@H]3O[C@H](CO[C@]4(C(=O)[O-])C[C@H](O)[C@@H](NC(C)=O)[C@H]([C@H](O)[C@H](O)CO)O4)[C@H](O)[C@H](O[C@@H]4O[C@H](CO)[C@H](O)[C@H](O[C@]5(C(=O)[O-])C[C@H](O)[C@@H](NC(C)=O)[C@H]([C@H](O)[C@H](O)CO)O5)[C@H]4O)[C@H]3NC(C)=O)[C@H](O[C@]3(C(=O)[O-])C[C@H](O)[C@@H](NC(C)=O)[C@H]([C@H](O)[C@@H](CO)O[C@]4(C(=O)[O-])C[C@H](O)[C@@H](NC(C)=O)[C@H]([C@H](O)[C@@H](CO)O[C@]5(C(=O)[O-])C[C@H](O)[C@@H](NC(C)=O)[C@H]([C@H](O)[C@H](O)CO)O5)O4)O3)[C@H]2O)[C@H](O)[C@H]1O)NC([2*])=O
- CMP [cytidine 5'-monophosphate(2−)]: CHEBI:60377; formula C9H12N3O8P, charge -2; SMILES Nc1ccn([C@@H]2O[C@H](COP(=O)([O-])[O-])[C@@H](O)[C@H]2O)c(=O)n1
- H(+) [hydron]: CHEBI:15378; formula H, charge 1; SMILES [H+]
Reaction SMILES (left to right): *C(=O)N[C@@H](CO[C@@H]1O[C@H](CO)[C@@H](O[C@@H]2O[C@H](CO)[C@H](O[C@@H]3O[C@H](CO)[C@H](O)[C@H](O[C@@H]4O[C@H](CO)[C@H](O)[C@H](O[C@]5(C(=O)[O-])C[C@H](O)[C@@H](NC(C)=O)[C@]([H])([C@H](O)[C@H](O)CO)O5)[C@H]4O)[C@H]3NC(C)=O)[C@H](O[C@]3(C(=O)[O-])C[C@H](O)[C@@H](NC(C)=O)[C@]([H])([C@H](O)[C@@H](CO)O[C@]4(C(=O)[O-])C[C@H](O)[C@@H](NC(C)=O)[C@]([H])([C@H](O)[C@@H](CO)O[C@]5(C(=O)[O-])C[C@H](O)[C@@H](NC(C)=O)[C@]([H])([C@H](O)[C@H](O)CO)O5)O4)O3)[C@H]2O)[C@H](O)[C@H]1O)[C@@H](*)O.[H][C@@]1([C@H](O)[C@H](O)CO)O[C@](OP(=O)([O-])OC[C@H]2O[C@@H](N3C=CC(N)=NC3=O)[C@H](O)[C@@H]2O)(C(=O)[O-])C[C@H](O)[C@H]1NC(C)=O>>[1*][C@@H](O)[C@H](CO[C@@H]1O[C@H](CO)[C@@H](O[C@@H]2O[C@H](CO)[C@H](O[C@@H]3O[C@H](CO[C@]4(C(=O)[O-])C[C@H](O)[C@@H](NC(C)=O)[C@]([H])([C@H](O)[C@H](O)CO)O4)[C@H](O)[C@H](O[C@@H]4O[C@H](CO)[C@H](O)[C@H](O[C@]5(C(=O)[O-])C[C@H](O)[C@@H](NC(C)=O)[C@]([H])([C@H](O)[C@H](O)CO)O5)[C@H]4O)[C@H]3NC(C)=O)[C@H](O[C@]3(C(=O)[O-])C[C@H](O)[C@@H](NC(C)=O)[C@]([H])([C@H](O)[C@@H](CO)O[C@]4(C(=O)[O-])C[C@H](O)[C@@H](NC(C)=O)[C@]([H])([C@H](O)[C@@H](CO)O[C@]5(C(=O)[O-])C[C@H](O)[C@@H](NC(C)=O)[C@]([H])([C@H](O)[C@H](O)CO)O5)O4)O3)[C@H]2O)[C@H](O)[C@H]1O)NC([2*])=O.NC1=NC(=O)N([C@@H]2O[C@H](COP(=O)([O-])[O-])[C@@H](O)[C@H]2O)C=C1.[H+]
Status: preliminary, chemically balanced.
General form of 1 reaction(s):
- a ganglioside GQ1c (d18:1(4E)) + CMP-N-acetyl-beta-neuraminate = a ganglioside GP1calpha (d18:1(4E)) + CMP + H(+) (RHEA:47604)
